Organism: Homo sapiens

Receptors in cell-cell communication lists:
SEMA6D (Semaphorin-6D): listed by Baccin 2019 (via LIANA), OmniPath ligrecextra; most lists have ligand and receptor the other way round
CSF1R (Macrophage colony-stimulating factor 1 receptor): listed by ConnectomeDB2025; PMID 33841415
LRRC52 (Leucine-rich repeat-containing protein 52): listed by Cellinker (via LIANA)
TNFRSF12A (Tumor necrosis factor receptor superfamily member 12A): listed by Cellinker (via LIANA)

Ligand: TREM2
Protein name: Triggering receptor expressed on myeloid cells 2